A drug

## Properties
  Formula: C6H12N4
  Exact mass: 140.1062
  Mol weight: 140.19

## Efficacy
  Antibacterial, Antiseptic

This drug is Methenamine (USP/INN).
KEGG drug D00393
Also called: Hexamine (JAN); Hexamine (TN)

## Classification
  Anatomical Therapeutic Chemical (ATC) classification > J ANTIINFECTIVES FOR SYSTEMIC USE > J01 ANTIBACTERIALS FOR SYSTEMIC USE > J01X OTHER ANTIBACTERIALS > J01XX Other antibacterials > J01XX05 Methenamine
  USP drug classification > Antibacterials > Antibacterials, Other > Methenamine
  Therapeutic category of drugs in Japan > 2  Agents affecting individual organs > 25  Urogenital and anal organ agents > 251  Urinary organ agents > 2511  Hexamines
  Risk category of Japanese OTC drugs > Second-class OTC drugs > Inorganic and organic chemicals > Hexamine
  Antimicrobials > Antibacterials > Bactericidal action > Adamantane

## Comment
  Adamantane derivative
  Therapeutic category: 2511
  ATC code: J01XX05
  Chemical structure group: DG00635
  Product (DG00635): D00393<JP> D00855<US>

## Cross-references
  CAS: 100-97-0
  PubChem: 7847459
  LigandBox: D00393
  NIKKAJI: J39.765B
